Transport of Mature mRNAs Derived from Intronless Transcripts

Organism: Homo sapiens
Source: Reactome R-HSA-159234; GO: mRNA export from nucleus (GO:0006406)

Parent pathway: Transport of Mature Transcript to Cytoplasm
Child pathways:
- Transport of the SLBP Dependant Mature mRNA
- Transport of Mature mRNA Derived from an Intronless Transcript
- Transport of the SLBP independent Mature mRNA

Transport of mature mRNAs derived from intronless transcripts require some of the same protein complexes as mRNAs derived from intron containing complexes, including TAP and Aly/Ref. However a number of the splicing related factors are lacking from the intronless derived mRNAs, as they required no splicing.

Participating genes (sub-pathways included) (43): AAAS, ALYREF, CPSF1, CPSF2, CPSF3, CPSF4, EIF4E, FIP1L1, NCBP1, NCBP2, NDC1, NUP107, NUP133, NUP153, NUP155, NUP160, NUP188, NUP205, NUP210, NUP214, NUP35, NUP37, NUP42, NUP43, NUP50, NUP54, NUP58, NUP62, NUP85, NUP88, NUP93, NUP98, NXF1, POM121, POM121C, RAE1, RANBP2, SEC13, SEH1L, SLBP, SYMPK, TPR, WDR33